# Phosphorylation: reactions of human microbiome metabolites

Source: MiMeDB, the Microbial Metabolites Database

## Reactions (main precursor => main product)
Guanosine => Guanine; enzyme: Purine nucleoside phosphorylase DeoD-type; found in 1 microbe, among them Escherichia coli; source PathBank
Xanthosine => Xanthine; enzyme: Purine nucleoside phosphorylase 2; found in 1 microbe, among them Escherichia coli; source PathBank
Adenosine => Adenine; enzyme: Purine nucleoside phosphorylase DeoD-type; found in 1 microbe, among them Escherichia coli; source PathBank
Deoxyinosine => Hypoxanthine; enzyme: Purine nucleoside phosphorylase DeoD-type; found in 1 microbe, among them Escherichia coli; source PathBank
Deoxyadenosine => Adenine; enzyme: Purine nucleoside phosphorylase DeoD-type; found in 1 microbe, among them Escherichia coli; source PathBank
Deoxyguanosine => Guanine; enzyme: Purine nucleoside phosphorylase DeoD-type; found in 1 microbe, among them Escherichia coli; source PathBank
Adenosine triphosphate => Hydrogen Ion; enzyme: NAD kinase; found in 1 microbe, among them Escherichia coli; source PathBank
Acetylphosphate => Acetic acid; enzyme: Acetate kinase; found in 1 microbe, among them Escherichia coli; source PathBank
D-Glycero-D-manno-heptose 7-phosphate => D-Glycero-D-manno-heptose 1,7-bisphosphate; enzyme: Bifunctional protein HldE; found in 1 microbe, among them Escherichia coli; source PathBank
D-Glycero-D-manno-heptose 1-phosphate => ADP-D-Glycero-D-manno-heptose; enzyme: Bifunctional protein HldE; found in 1 microbe, among them Escherichia coli; source PathBank
Glyceric acid => 2-Phospho-D-glyceric acid; enzyme: Glycerate 2-kinase; found in 1 microbe, among them Escherichia coli; source PathBank
beta-D-Glucopyranuronic acid => Glucose 6-phosphate; enzyme: Glucokinase; found in 1 microbe, among them Escherichia coli; source PathBank
D-Sedoheptulose 7-phosphate => Sedoheptulose 1,7-bisphosphate; enzyme: ATP-dependent 6-phosphofructokinase isozyme 2; found in 1 microbe, among them Escherichia coli; source PathBank
L-Xylulose => L-Xylulose 5-phosphate; enzyme: L-xylulose/3-keto-L-gulonate kinase; found in 1 microbe, among them Escherichia coli; source PathBank
D-Ribose => alpha-D-ribose 5-phosphate; enzyme: Ribokinase; found in 1 microbe; source PathBank
L-Ribulose => L-ribulose 5-phosphate; enzyme: Ribulokinase; found in 1 microbe, among them Escherichia coli; source PathBank
D-Xylulose => Xylulose 5-phosphate; enzyme: Xylulose kinase; found in 1 microbe, among them Escherichia coli; source PathBank
L-Glutamic acid => gamma-L-Glutamyl 5-phosphate; enzyme: Glutamate 5-kinase; found in 1 microbe; source PathBank
Pantothenic acid => D-4'-Phosphopantothenate; enzyme: Pantothenate kinase CAB1; found in 1 microbe; source PathBank
Dephospho-CoA => Hydrogen Ion; enzyme: Dephospho-CoA kinase CAB5; found in 1 microbe, among them Saccharomyces cerevisiae; source PathBank
L-Aspartic acid => L-Aspartyl-4-phosphate; enzyme: Aspartokinase; found in 1 microbe
5'-S-methyl-5'-thioadenosine => Adenine; enzyme: S-methyl-5'-thioadenosine phosphorylase; found in 1 microbe, among them Saccharomyces cerevisiae; source PathBank
D-Glucose => Glucose 6-phosphate; enzyme: Putative glucokinase-2; found in 1 microbe; source PathBank
alpha-D-Glucose => Glucose 6-phosphate; enzyme: Putative glucokinase-2; found in 1 microbe, among them Saccharomyces cerevisiae; source PathBank
D-Glucose => beta-D-Glucose 6-phosphate; enzyme: Putative glucokinase-2; found in 1 microbe; source PathBank
Fructose 6-phosphate => Fructose 1,6-bisphosphate; enzyme: ATP-dependent 6-phosphofructokinase subunit alpha; found in 1 microbe; source PathBank
Glyceric acid 1,3-biphosphate => 3-Phosphoglyceric acid; enzyme: Phosphoglycerate kinase; found in 1 microbe; source PathBank
Pyruvic acid => Phosphoenolpyruvic acid; enzyme: Pyruvate kinase 1; found in 1 microbe; source PathBank
D-Fructose => beta-D-Fructose 6-phosphate; enzyme: Hexokinase-1; found in 1 microbe; source PathBank
beta-D-Fructofuranose 6-phosphate => D-Fructose 2,6-bisphosphate; enzyme: 6-phosphofructo-2-kinase 1; found in 1 microbe
alpha-D-Glucose => Glucose 6-phosphate; enzyme: Putative glucokinase-2; found in 1 microbe; source PathBank
D-Mannose => Mannose 6-phosphate; enzyme: Hexokinase-1; found in 1 microbe; source PathBank
D-Galactose => Galactose 1-phosphate; enzyme: Galactokinase; found in 1 microbe; source PathBank
L-Aspartic acid => L-Aspartyl-4-phosphate; enzyme: Aspartokinase; found in 1 microbe; source PathBank
L-Aspartate-semialdehyde => L-Homoserine; enzyme: Aspartokinase; found in 1 microbe; source PathBank
Dihydroxyacetone => Glycerone phosphate; enzyme: Dihydroxyacetone kinase 2; found in 1 microbe
3-Phosphoglyceric acid => Glyceric acid; enzyme: D-glycerate 3-kinase; found in 1 microbe; source PathBank
Glycerol => Glycerol 3-phosphate; enzyme: Glycerol kinase; found in 1 microbe; source PathBank
Uridine triphosphate => Uridine diphosphate-N-acetylglucosamine; enzyme: UDP-N-acetylglucosamine pyrophosphorylase; found in 1 microbe; source PathBank
alpha-D-ribose 5-phosphate => Phosphoribosyl pyrophosphate; enzyme: Ribose-phosphate pyrophosphokinase 1; found in 1 microbe
Quinolinic acid => Nicotinic acid mononucleotide; enzyme: Nicotinate-nucleotide pyrophosphorylase [carboxylating]; found in 1 microbe
Nicotinamide riboside => Nicotinamide ribotide; enzyme: Nicotinamide riboside kinase; found in 1 microbe; source PathBank
Nicotinic acid ribonucleoside => Nicotinamide ribotide; enzyme: Nicotinamide riboside kinase; found in 1 microbe; source PathBank
D-Xylulose => Xylulose 5-phosphate; enzyme: Xylulose kinase; found in 1 microbe; source PathBank
Riboflavin => Flavin mononucleotide; enzyme: Riboflavin kinase; found in 1 microbe; source PathBank
Oxalacetic acid => Phosphoenolpyruvic acid; enzyme: Phosphoenolpyruvate carboxykinase (ATP); found in 1 microbe; source PathBank
Adenosine monophosphate => Adenosine triphosphate; enzyme: Adenylate kinase; found in 1 microbe; source PathBank
Guanosine monophosphate => Guanosine diphosphate; enzyme: Guanylate kinase; found in 1 microbe; source PathBank
D-Fructose => beta-D-Fructose 6-phosphate; enzyme: Putative glucokinase-2; found in 1 microbe; source PathBank
Mevalonic acid => Mevalonic acid-5P; enzyme: Mevalonate kinase; found in 1 microbe; source PathBank
Mevalonic acid-5P => 5-Diphosphomevalonic acid; enzyme: Phosphomevalonate kinase; found in 1 microbe
Adenosine phosphosulfate => Phosphoadenosine phosphosulfate; enzyme: Adenylyl-sulfate kinase; found in 1 microbe; source PathBank
4-Amino-5-hydroxymethyl-2-methylpyrimidine => 4-Amino-2-methyl-5-phosphomethylpyrimidine; enzyme: Hydroxymethylpyrimidine/phosphomethylpyrimidine kinase THI20; found in 1 microbe; source PathBank
4-Amino-2-methyl-5-phosphomethylpyrimidine => 2-Methyl-4-amino-5-hydroxymethylpyrimidine diphosphate; enzyme: Hydroxymethylpyrimidine/phosphomethylpyrimidine kinase THI20; found in 1 microbe; source PathBank
pyrithiamine => 4-Amino-5-hydroxymethyl-2-methylpyrimidine; enzyme: Hydroxymethylpyrimidine/phosphomethylpyrimidine kinase THI20; found in 1 microbe; source PathBank
oxythiamine => 5-(2-Hydroxyethyl)-4-methylthiazole; enzyme: Hydroxymethylpyrimidine/phosphomethylpyrimidine kinase THI20; found in 1 microbe; source PathBank
Thiamine => Thiamine pyrophosphate; enzyme: Thiamine pyrophosphokinase; found in 1 microbe; source PathBank
Cytidine triphosphate => PA(16:0/16:0); enzyme: CTP-dependent diacylglycerol kinase 1; found in 1 microbe; source PathBank
Ethanolamine => O-Phosphoethanolamine; enzyme: Ethanolamine kinase; found in 1 microbe; source PathBank
Choline => Phosphorylcholine; enzyme: Choline kinase; found in 1 microbe, among them Saccharomyces cerevisiae; source PathBank
Myo-inositol hexakisphosphate => 5-Diphosphoinositol pentakisphosphate; enzyme: Inositol polyphosphate multikinase; found in 1 microbe
5-Diphosphoinositol pentakisphosphate => Myo-inositol hexakisphosphate; enzyme: Inositol-pentakisphosphate 2-kinase; found in 1 microbe; source PathBank
Myo-inositol hexakisphosphate => 1-Diphosinositol pentakisphosphate; enzyme: Inositol polyphosphate multikinase; found in 1 microbe
Myo-inositol hexakisphosphate => 5-Diphosphoinositol pentakisphosphate; enzyme: Inositol polyphosphate multikinase; found in 1 microbe; source PathBank
Myo-inositol hexakisphosphate => 3-diphospho-1D-myo-inositol 1,2,4,5,6-pentakisphosphate; enzyme: Inositol polyphosphate multikinase; found in 1 microbe; source PathBank
1-Diphosinositol pentakisphosphate => 1D-myo-inositol 1,5-bis(diphosphate) 2,3,4,6-tetrakisphosphate; enzyme: Inositol polyphosphate multikinase; found in 1 microbe; source PathBank
5-Diphosphoinositol pentakisphosphate => 1D-myo-inositol 1,5-bis(diphosphate) 2,3,4,6-tetrakisphosphate; enzyme: Inositol polyphosphate multikinase; found in 1 microbe; source PathBank
5-Diphosphoinositol pentakisphosphate => 3,5-bisdiphosphoinositol-1D-myo-inositol 2,3,4,6-tetrakisphosphate; enzyme: Inositol polyphosphate multikinase; found in 1 microbe
3-diphospho-1D-myo-inositol 1,2,4,5,6-pentakisphosphate => 3,5-bisdiphosphoinositol-1D-myo-inositol 2,3,4,6-tetrakisphosphate; enzyme: Inositol polyphosphate multikinase; found in 1 microbe; source PathBank
1-phosphatidyl-1D-myo-inositol 4-phosphate => 1-phosphatidyl-1D-myo-inositol 4,5-biphosphate; enzyme: 1-phosphatidylinositol 3-phosphate 5-kinase FAB1; found in 1 microbe; source PathBank
1-Phosphatidyl-D-myo-inositol => 1-phosphatidyl-1D-myo-inositol 4-phosphate; enzyme: Phosphatidylinositol 3-kinase VPS34; found in 1 microbe; source PathBank
1-Phosphatidyl-D-myo-inositol => 1-Phosphatidyl-1D-myo-inositol 3-phosphate; enzyme: Serine/threonine-protein kinase VPS15; found in 1 microbe; source PathBank
1-phosphatidyl-1D-myo-inositol 4,5-biphosphate => Phosphatidylinositol-3,4,5-trisphosphate; enzyme: Phosphatidylinositol 4-kinase PIK1; found in 1 microbe; source PathBank
Phosphatidylinositol-3,4,5-trisphosphate => 1-phosphatidyl-1D-myo-inositol 4,5-biphosphate; enzyme: Phosphatidylinositol 4-kinase PIK1; found in 1 microbe; source PathBank
Cytidine triphosphate => CDP; enzyme: Dolichol kinase; found in 1 microbe; source PathBank
L-Glutamic acid => L-Glutamic acid 5-phosphate; enzyme: Glutamate 5-kinase; found in 1 microbe, among them Escherichia coli; source PathBank